choloyl-CoA hydrolase
KEGG reaction R07296

[Equation]
Choloyl-CoA + H2O <=> Cholic acid + CoA

[Compounds]
- H2O (C00001, H2O)
- CoA (C00010, C21H36N7O16P3S)
- Cholic acid (C00695, C24H40O5)
- Choloyl-CoA (C01794, C45H74N7O20P3S)

[Substrate-product pairs]
- CoA / Choloyl-CoA (RC00004)
- Cholic acid / Choloyl-CoA (RC00014)

[Pathways]
- Primary bile acid biosynthesis (map00120)
- Metabolic pathways (map01100)

[Modules]
- Bile acid biosynthesis, cholesterol => cholate/chenodeoxycholate (M00104)

[Enzymes]
- choloyl-CoA hydrolase (EC 3.1.2.27)

[Orthologs]
- bile acid-CoA:amino acid N-acyltransferase (BAAT, K00659): human BAAT
- acyl-CoA thioesterase 8 (ACOT8, PTE, K11992): human ACOT8

[Cross-references]
- RHEA: 14544
